Target: MACROD1
Organism: Homo sapiens
Identifier: Q9BQ69
Protein name: ADP-ribose glycohydrolase MACROD1

Regulation collected from pathway and interaction resources:
- WNT6 (Protein Wnt-6) activates MACROD1 [CA1, Cui2007, Wang; PMID 12857724]
- ESR1 (Estrogen receptor) induces transcription of MACROD1 [DoRothEA-A, ExTRI, NTNU.Curated, ORegAnno, PAZAR, RegNetwork, TRED, DoRothEA confidence A; PMID 15691879, 17893710, 18206366, 19403568]
- AR (Androgen receptor) induces transcription of MACROD1 [ExTRI, HTRIdb; PMID 19022849, 20610535]
- SP1 (Transcription factor Sp1) induces transcription of MACROD1 [DoRothEA-A, ExTRI, GEREDB, ORegAnno, PAZAR, TRRUST, DoRothEA confidence A; PMID 15691879, 18206366]
- RARA (Retinoic acid receptor alpha) represses transcription of MACROD1 [JASPAR, TRRUST, DoRothEA confidence A; PMID 19698236]
- SPI1 (Transcription factor PU.1) represses transcription of MACROD1 [PAZAR, TRRUST, DoRothEA confidence A; PMID 19698236]
- Binding partners, no direction known: ESR1 [HINT, IntAct; PMID 17914104, 20035625]; PARP1 [HINT, IntAct; PMID 25735744, 33961781]

Intercellular roles and location: intracellular